Class: ion channel

Members:
AQP0: MIP (major intrinsic protein of lens fiber)
AQP1: AQP1 (aquaporin 1 (Colton blood group))
AQP2: AQP2 (aquaporin 2)
AQP3: AQP3 (aquaporin 3 (Gill blood group))
AQP4: AQP4 (aquaporin 4)
AQP5: AQP5 (aquaporin 5)
AQP6: AQP6 (aquaporin 6)
AQP7: AQP7 (aquaporin 7)
AQP8: AQP8 (aquaporin 8)
AQP9: AQP9 (aquaporin 9)
AQP10: AQP10 (aquaporin 10)
AQP11: AQP11 (aquaporin 11)

Target family: Aquaporins